LRRC34
Organism: Homo sapiens
Identifier: Q8IZ02
Protein name: Leucine-rich repeat-containing protein 34

Regulation collected from pathway and interaction resources:
- CREB1 (Cyclic AMP-responsive element-binding protein 1) activates LRRC34 [SPIKE; PMID 20864035]
- MYC (Myc proto-oncogene protein) activates LRRC34 [SPIKE; PMID 17093053]
- AR (Androgen receptor) regulates transcription of LRRC34 [HTRIdb; PMID 20610535]

Intercellular roles and location: intracellular